Organisms with evidence: Fusarium graminearum
Source: MetaCyc
The source copy stores no step order; order and directions below are inferred from shared metabolites.

Reaction steps:
1. 3,4,15-triacetoxyscirpenol + 2 reduced [NADPH-hemoprotein reductase] + 2 oxygen => 7,8-dihydroxy-3,4,15-triacetoxyscirpenol + 2 oxidized [NADPH-hemoprotein reductase] + 2 H2O (EC 1.14.14.-)
   enzyme: 3,4,15-triacetoxyscirpenol 7,8-dihydroxylase [Gibberella zeae], encoded by Tri1 (Q7Z886)
2. 7,8-dihydroxy-3,4,15-triacetoxyscirpenol => 3,4,15-triacetylnivalenol
   no enzyme is linked to this step in the database
3. 3,15-acetyldeoxynivalenol + a reduced [NADPH-hemoprotein reductase] + oxygen => 3,15-diacetylnivalenol + an oxidized [NADPH-hemoprotein reductase] + H2O (EC 1.14.14.-)
   enzyme: 3,15-diacetyldeoxynivalenol 4-hydroxylase, encoded by Tri13 (Q8X134)
4. 3,15-diacetylnivalenol + acetyl-CoA => 3,4,15-triacetylnivalenol + coenzyme A (EC 2.3.1.-)
   enzyme: 3,15-diacetylnivalenol 4-acetyltransferase, encoded by Tri7 (Q96W92)
5. 3,4,15-triacetylnivalenol + H2O => 4,15-diacetylnivalenol + acetate + H+ (EC 3.1.1.-)
   enzyme: 3,4,15 triacetylnivalenol C-3 esterase, encoded by Tri8 (E9NX41)
   follows step 2
6. 4,15-diacetylnivalenol + H2O => 4-acetylnivalenol + acetate + H+ (EC 3.1.1.-)
   enzyme: 4,15-diacetylnivalenol 15-esterase, gene not recorded
7. 4-acetylnivalenol + H2O => nivalenol + acetate + H+ (EC 3.1.1.-)
   no enzyme is linked to this step in the database

Genes (4): Tri1, Tri13, Tri7, Tri8

The pathway described above is: nivalenol biosynthesis

Identifier: PWY-7713
Synonyms: NIV biosynthesis
Pathway class: Tricothecene Biosynthesis
Part of: superpathway of trichothecene biosynthesis
Expected taxonomic range: Fungi
